hypothetical protein (PA3036)

Organism: Pseudomonas aeruginosa PAO1
Location: Unknown
General function: oxidation-reduction process
Specific function: FMN binding, oxidoreductase activity, pyridoxamine-phosphate oxidase activity

Gene Ontology
Function: FMN binding; oxidoreductase activity; pyridoxamine-phosphate oxidase activity
Process: oxidation-reduction process